Compound: Phenyllactate
KEGG compound C05607
Also called: (R)-Phenyllactate; (R)-3-(phenyl)lactate

Properties:
* Formula: C9H10O3
* Exact mass: 166.0630
* Mol weight: 166.17

Reactions:
* Phenyllactate + NAD+ <=> Phenylpyruvate + NADH + H+ (R01370, EC 1.1.1.110, 1.1.1.237)
* Phenyllactate + NADP+ <=> Phenylpyruvate + NADPH + H+ (R01371, EC 1.1.1.237)
* (E)-Cinnamoyl-CoA + Phenyllactate <=> trans-Cinnamate + (R)-Phenyllactyl-CoA (R07796, EC 2.8.3.17)
* Phenyllactate + UDP-glucose <=> Phenyllactylglucose + UDP (R12916, EC 2.4.1.399, 2.4.1.-)

Pathways:
* Phenylalanine metabolism (map00360)
* Tropane, piperidine and pyridine alkaloid biosynthesis (map00960)
* Biosynthesis of alkaloids derived from ornithine, lysine and nicotinic acid (map01064)
* Metabolic pathways (map01100)
* Biosynthesis of secondary metabolites (map01110)

Cross-references:
* CAS: 7326-19-4
* PubChem: 7930
* ChEBI: 32978
* KNApSAcK: C00000150
* PDB-CCD: HF2[PDBj]
* J-GLOBAL: J70.490C
